MNXR95853: PPD2CSPp spontaneous cyclization reaction

Reaction: Delta(1)-piperideine-2-carboxylate (MNXM911) + H2O (WATER) = 6-amino-2-oxohexanoate (MNXM916)
Mass and charge balanced.
Compounds:
- Delta(1)-piperideine-2-carboxylate (MNXM911; chebi:77631), C6H9NO2, charge 0, SMILES O=C([O-])C1=[NH+]CCCC1
- H2O (WATER; mnx:WATER), H2O, charge 0, SMILES [H]O[H]
- 6-amino-2-oxohexanoate (MNXM916; chebi:58183), C6H11NO3, charge 0, SMILES [NH3+]CCCCC(=O)C(=O)[O-]

The same reaction in each source database:
- BiGG AOXHEXCYCL (PPD2CSPp spontaneous cyclization reaction): H2O H2O + Delta1-Piperideine-2-carboxylate = 6-Amino-2-oxohexanoate
- BiGG PPD2CSPp: H2O H2O + Delta1-Piperideine-2-carboxylate = 6-Amino-2-oxohexanoate
- KEGG R04175: 6-Amino-2-oxohexanoate <=> Delta1-Piperideine-2-carboxylate + H2O
- MetaCyc RXN-8172: H+ + 1-piperideine-2-carboxylate + H2O <=> 6-amino-2-oxohexanoate
- Rhea 31067: 6-amino-2-oxohexanoate = Delta(1)-piperideine-2-carboxylate + H2O
- ModelSEED rxn02916 (R04175; 6-Amino-2-oxohexanoate cyclation): 2-Oxo-6-aminocaproate = H2O + delta1-Piperideine-2-carboxylate
- VMH AOXHEXCYCL: 6-amino-2-oxohexanoic acid => Water + 1-piperideine-2-carboxylate
- VMH PPD2CSPp: 6-amino-2-oxohexanoic acid => 1-piperideine-2-carboxylate + Water
